tachykinin
Organism: Homo sapiens
Source: HGNC, functional category of intercellular communication
Parent category: receptor

Members (3):
1. TACR1, TACR2, TACR3